Reactions recorded in ECMDB (Escherichia coli K-12 MG1655)

dGTP + Thioredoxin disulfide + Water <=> Guanosine triphosphate + Thioredoxin (R02020)
Thioredoxin + Phosphoadenosine phosphosulfate + Thioredoxin disulfide <=> Thioredoxin disulfide + Sulfite + Adenosine 3',5'-diphosphate + Thioredoxin (R02021)
dCTP + Thioredoxin disulfide + Water <=> Cytidine triphosphate + Thioredoxin (R02022)
Deoxyuridine triphosphate + Thioredoxin disulfide + Water <=> Uridine triphosphate + Thioredoxin (R02023)
dCDP + Thioredoxin disulfide + Water <=> Thioredoxin + CDP (R02024)
Phosphatidylglycerophosphate + Water <=> Phosphatidylglycerol + Phosphate + PG(16:0/16:0) (R02029)
Phosphatidylglycerol + CDP-diacylglycerol <=> Cardiolipin + Cytidine monophosphate (R02030)
6-Phosphonoglucono-D-lactone + Water <=> 6-Phosphogluconic acid (R02035)
PE(14:0/14:0) + Water <=> 2-Acyl-sn-glycero-3-phosphoethanolamine + Fatty acid (R02054)
PS(16:0/16:0) <=> PE(14:0/14:0) + Carbon dioxide (R02055)
alpha-D-Glucosamine 1-phosphate <=> Glucosamine 6-phosphate (R02060)
Adenosine triphosphate + Fructose 1-phosphate <=> ADP + beta-D-Fructose 1,6-bisphosphate (R02071)
N-Acetyl-D-Glucosamine 6-Phosphate <=> N-Acetyl-D-mannosamine 6-phosphate (R02087)
Deoxyadenosine monophosphate + Water <=> Deoxyadenosine + Phosphate (R02088)
Adenosine triphosphate + 2'-Deoxyguanosine 5'-monophosphate <=> ADP + dGDP (R02090)
dGTP + Cytidine <=> dGDP + Cytidine monophosphate (R02091)
Thymidine 5'-triphosphate + Cytidine <=> dTDP + Cytidine monophosphate (R02096)
Thymidine 5'-triphosphate + Uridine <=> dTDP + Uridine 5'-monophosphate (R02097)
Adenosine triphosphate + dUMP <=> ADP + dUDP (R02098)
Adenosine triphosphate + Deoxyuridine <=> ADP + dUMP (R02099)
Deoxyuridine triphosphate + Water <=> dUMP + Pyrophosphate (R02100)
Starch + Water <=> Dextrin + Starch (R02108)
Starch + Phosphate <=> 1,4-alpha-D-glucan + Glucose 1-phosphate (R02111)
Retinol + NAD <=> Retinal + NADH + Hydrogen ion (R02124)
Adenosine triphosphate + Thiamine <=> ADP + Thiamine monophosphate (R02134)
Cytidine + Water <=> Cytosine + Ribose (R02137)
Xanthylic acid + Pyrophosphate <=> Xanthine + Phosphoribosyl pyrophosphate (R02142)
Guanosine + Phosphate <=> Guanine + alpha-D-Ribose 1-phosphate (R02147)
Ubiquinol-8 + Acceptor <=> Ubiquinone-1 + Reduced acceptor (R02166)
Dihydrofolic acid + NAD <=> Folic acid + NADH + Hydrogen ion (R02235)
Dihydrofolic acid + NADP <=> Folic acid + NADPH + Hydrogen ion (R02236)
Adenosine triphosphate + 7,8-Dihydropteroic acid + L-Glutamate <=> ADP + Phosphate + Dihydrofolic acid (R02237)
Adenosine triphosphate + 1,2-Diacyl-sn-glycerol <=> ADP + PA(16:0/16:0) (R02240)
PA(16:0/16:0) + Coenzyme A + Acyl-CoA + 1-Acyl-sn-glycerol 3-phosphate <=> 1-Acyl-sn-glycerol 3-phosphate + Acyl-CoA (R02241)
Propylene glycol + NAD <=> Lactaldehyde + NADH + Hydrogen ion (R02257)
2-Dehydro-3-deoxy-L-rhamnonate <=> Lactaldehyde + Pyruvic acid + (S)-Lactaldehyde (R02261)
L-Fuculose 1-phosphate <=> Dihydroxyacetone phosphate + Lactaldehyde (R02262)
L-Rhamnulose 1-phosphate <=> Dihydroxyacetone phosphate + Lactaldehyde (R02263)
Dihydrouracil + Water <=> Ureidopropionic acid (R02269)
5-Aminolevulinic acid <=> (S)-4-Amino-5-oxopentanoate (R02272)
L-Aspartate-semialdehyde + Pyruvic acid <=> 2,3-Dihydrodipicolinic acid + 2 Water (R02292)
Nicotinamide riboside + Phosphate <=> Niacinamide + alpha-D-Ribose 1-phosphate (R02294)
Nicotinate D-ribonucleoside + Phosphate <=> Nicotinic acid + alpha-D-Ribose 1-phosphate + Hydrogen ion (R02295)
Adenosine triphosphate + Coenzyme A + Succinic acid <=> ADP + Phosphate + Succinyl-CoA (R00405; PMID 21988831)
Xanthosine + Phosphate <=> Xanthine + alpha-D-Ribose 1-phosphate (R02297)
N5-Formyl-H4F <=> 5,10-Methenyltetrahydrofolate + Water (R02300)
Nucleoside triphosphate + Pyruvic acid <=> NDP + Phosphoenolpyruvic acid (R02320)
Nicotinamide ribotide + Water <=> Nicotinamide riboside + Phosphate (R02323)
dCTP + Water <=> Deoxyuridine triphosphate + Ammonia (R02325)
dCTP + Uridine <=> dCDP + Uridine 5'-monophosphate (R02327)
Thymidine 5'-triphosphate + Glucose 1-phosphate <=> Pyrophosphate + dTDP-D-Glucose (R02328)
Adenosine triphosphate + dUDP <=> ADP + Deoxyuridine triphosphate (R02331)
Deoxyuridine triphosphate + Uridine <=> dUDP + Uridine 5'-monophosphate (R02332)
Chitin + Water <=> N-Acetyl-D-glucosaminide + Chitin (R02334)
Indoleglycerol phosphate <=> Indole + D-Glyceraldehyde 3-phosphate (R02340)
L-Lyxose + Water <=> Methanol + Pectic acid (R02362)
dCTP + Cytidine <=> dCDP + Cytidine monophosphate (R02371)
Deoxyuridine triphosphate + Cytidine <=> dUDP + Cytidine monophosphate (R02372)
Tyramine + Water + Oxygen <=> 4-Hydroxyphenylacetaldehyde + Ammonia + Hydrogen peroxide (R02382)
Adenosine triphosphate + Itaconic acid + Coenzyme A <=> ADP + Phosphate + Itaconyl-CoA (R02404)